Ortholog: Straboviridae major head protein
KEGG ortholog K21079
Symbol: gp23

[Pathways]
- Virion - Bacteriophages T4 and T7 (map03259)

[Functional classification]
- KEGG Orthology (KO) > Brite Hierarchies > Viral protein families > Viral proteins
- Viral proteins > dsDNA viruses (phages) > Escherichia phage

[References]
- Rao VB and Black LW. Structure and assembly of bacteriophage T4 head. Virol J 7:356 (2010) doi:10.1186/1743-422X-7-356
- Parker ML et al. Nucleotide sequence of bacteriophage T4 gene 23 and the amino acid sequence of its product. J Mol Biol 180:399-416 (1984) PMID:6335532
